Data on one enzyme class from the literature (BRENDA) (part 3 of 4)
Reaction: release of an N-terminal pyroglutamyl group from a polypeptide, the second amino acid generally not being Pro
Natural substrates and products in Cavia porcellus: the enzyme appears to play an important role in the activation and inactivation of many N-terminal pyroglutamyl-terminating peptides [Awade 1994]
Substrates and products in Cavia porcellus: 5-pyrrolidone-2-carboxyl-His-Gly + H2O -> ? (slight activity) [O'Connor 1985a]; 5-pyrrolidone-2-carboxyl-His-Trp + H2O -> ? [O'Connor 1985a]; acid-thyroliberin + H2O -> pyroglutamate + His-Pro [O'Connor 1985a, O'Connor 1984]; no hydrolysis of dipeptides containing N-terminal pyroglutamic acid or with pyroglutamyl peptides containing more than three amino acids [O'Connor 1985a]; thyroliberin + H2O -> pyroglutamate + His-Pro-NH2 [O'Connor 1985a]; thyroliberin + H2O -> pyroglutamate + His-Pro-NH2 (removes the N-terminal pyroglutamic acid) [O'Connor 1985b, O'Connor 1984]; pyroglutamyl-His-Gly + H2O -> pyroglutamate + His-Gly [O'Connor 1984]; pyroglutamyl-His-Gly-NH2 + H2O -> pyroglutamate + His-Gly-NH2 [O'Connor 1984]; acid-thyroliberin + H2O -> pyroglutamate + His-Pro (i.e. pyroglutamyl-His-Pro) [Browne 1983]; bombesin + H2O -> pyroglutamate + Gln-Arg-Leu-Gly-Asn-Gln-Trp-Ala-Val-Gly-His-Leu-Met-NH2 (i.e. pyroglutamyl-Gln-Arg-Leu-Gly-Asn-Gln-Trp-Ala-Val-Gly-His-Leu-Met-NH2) [Browne 1983]; bradykinin-potentiating peptide B + H2O -> ? (cleavage of the peptide bond adjacent to the pyroglutamic residue) [Browne 1983]; luliberin + H2O -> pyroglutamate + His-Trp-Ser-Tyr-Gly-Leu-Arg-Pro-Gly-NH2 (i.e. pyroglutamyl-His-Trp-Ser-Tyr-Gly-Leu-Arg-Pro-Gly-NH2) [Browne 1983]; neurotensin + H2O -> pyroglutamate + Leu-Tyr-Glu-Asn-Lys-Pro-Ag-Arg-Pro-Tyr-Ile-Leu (i.e. pyroglutamyl-Leu-Tyr-Glu-Asn-Lys-Pro-Ag-Arg-Pro-Tyr-Ile-Leu) [Browne 1983]; pyroglutamyl-4-methylcoumarin 7-amide + H2O -> pyroglutamate + 7-amino-4-methylcoumarin [Browne 1983]; pyroglutamyl-Ala + H2O -> pyroglutamate + Ala [Browne 1983]; pyroglutamyl-His-Gly + H2O -> pyroglutamate + His-Gly (i.e. anorexogenic peptide) [Browne 1983]; thyroliberin + H2O -> pyroglutamate + His-Pro-NH2 (i.e. pyroglutamyl-His-Pro-NH2, i.e. thyrotrophin releasing hormone) [Browne 1983]
Inhibitors (-) in Cavia porcellus: Acid thyroliberin (competitive inhibition of thyroliberin hydrolysis) [O'Connor 1985a]; Anorexogenic peptide (competitive inhibition of thyroliberin hydrolysis) [O'Connor 1985a]; bradykinin-potentiating peptide 5a (competitive inhibition of thyroliberin hydrolysis) [O'Connor 1985a]; Eledoisin (competitive inhibition of thyroliberin hydrolysis) [O'Connor 1985a]; Luliberin (competitive inhibition of thyroliberin hydrolysis) [O'Connor 1985a]; neurotensin (competitive inhibition of thyroliberin hydrolysis) [O'Connor 1985a]; Ca2+ (weak inhibition) [O'Connor 1985b]; Cd2+ [O'Connor 1985b]; Chelating agents (strong) [O'Connor 1985b]; Cu2+ [O'Connor 1985b]; Fe3+ (weak inhibition) [O'Connor 1985b]; Mn2+ (weak inhibition) [O'Connor 1985b]; Zn2+ [O'Connor 1985b]; 8-hydroxyquinoline [O'Connor 1984, Browne 1983]; bacitracin (weak) [O'Connor 1984]; DTT (weak) [O'Connor 1984]; EDTA [O'Connor 1984]; iodoacetamide (weak) [O'Connor 1984]; NEM (weak) [O'Connor 1984]; PCMB (weak) [O'Connor 1984]; PMSF [O'Connor 1984]; puromycin [O'Connor 1984]; 1,10-phenanthroline [Browne 1983]; 2-Iodoacetamide [Browne 1983]; iodoacetamide [Browne 1983]; NEM [Browne 1983]; PCMB [Browne 1983]
KM in Cavia porcellus: 0.04 mM for Thyroliberin [O'Connor 1985a]; 0.15 mM for pyroglutamate-4-methylcoumarin 7-amide [Browne 1983]; 0.727 mM for Thyroliberin [Browne 1983]
Specific activity in Cavia porcellus: 0.323 µmol/min/mg [O'Connor 1985a]
Localisation in Cavia porcellus: membrane (synaptosomal) [O'Connor 1985a, O'Connor 1985b, O'Connor 1984]; membrane (bound to) [O'Connor 1985b]
Source tissue in Cavia porcellus: brain [O'Connor 1985a, O'Connor 1985b, O'Connor 1984, Browne 1983, Awade 1994]
Molecular weight in Cavia porcellus: 230000 Da [O'Connor 1984, Awade 1994]; 24000 Da [Awade 1994]
pH optimum in Cavia porcellus: 7.4 [O'Connor 1985b]
Application in Cavia porcellus: analysis (application to N-terminal pyroglutamyl unblocking prior to Edman sequential degradation in peptide and protein sequencing) [Awade 1994]
Natural substrates and products in Mus musculus: thyrotrophin releasing hormone -> ? (the enzyme is proposed to inactivate thyrotrophin releasing hormone in brain extracellular space) [Cruz 1991]
Substrates and products in Mus musculus: thyroliberin + H2O -> pyroglutamate + His-Pro-NH2 [Court 1987]; 4(R)-N-(2-nitroxyethyl)-2-oxothiazolidine-4-carboxamide + H2O -> L-2-oxothiazolidine-4-carboxylic acid + ? [Abe 2004a]; L-2-oxoimidazolidine-4-carboxyl-L-Ala + H2O -> ? [Abe 2004a]; L-2-oxooxazolidine-4-carboxyl-L-Ala + H2O -> ? [Abe 2004a]; L-2-oxothiazolidine-4-carboxyl-L-Ala + H2O -> ? [Abe 2004a]; L-pyroglutamyl-L-Ala + H2O -> L-pyroglutamate + L-Ala [Abe 2004a]; L-pyroglutamyl-p-nitroanilide + H2O -> L-pyroglutamate + p-nitroaniline [Abe 2004b]; thyrotropin-releasing hormone + H2O -> ? [Abe 2004b]
Activators (+) in Mus musculus: cyclosporin (increases particulate and soluble PAP activity in the renal cortex. Particulate PAP activity returns to levels similar to controls after 15 days of cyclosporin withdrawal, soluble PAP does not regress. Soluble and particulate aminopeptidases in resident and elicited macrophages are unaffected by cyclosporin) [Marinho 2006]
KM in Mus musculus: 0.046 mM for L-pyroglutamyl-L-Ala (37°C, pH 7.4) [Abe 2004a]; 0.33 mM for L-2-oxothiazolidine-4-carboxyl-L-Ala (37°C, pH 7.4) [Abe 2004a]; 0.37 mM for L-2-oxoimidazolidine-4-carboxyl-L-Ala (37°C, pH 7.4) [Abe 2004a]; 0.57 mM for L-2-oxooxazolidine-4-carboxyl-L-Ala (37°C, pH 7.4) [Abe 2004a]; 0.58 mM for 4(R)-N-(2-nitroxyethyl)-2-oxothiazolidine-4-carboxamide (37°C, pH 7.4) [Abe 2004a]; 0.038 mM for L-pyroglutamyl-p-nitroanilide (37°C, pH 7.4) [Abe 2004b]; 0.041 mM for thyrotropin-releasing hormone (37°C, pH 7.4) [Abe 2004b]
kcat in Mus musculus: 2.3 s-1 for 4(R)-N-(2-nitroxyethyl)-2-oxothiazolidine-4-carboxamide (37°C, pH 7.4) [Abe 2004a]; 2.5 s-1 for L-2-oxothiazolidine-4-carboxyl-L-Ala (37°C, pH 7.4) [Abe 2004a]; 2.7 s-1 for L-2-oxoimidazolidine-4-carboxyl-L-Ala (37°C, pH 7.4) [Abe 2004a]; 3.2 s-1 for L-pyroglutamyl-L-Ala (37°C, pH 7.4) [Abe 2004a]; 6.6 s-1 for L-2-oxooxazolidine-4-carboxyl-L-Ala (37°C, pH 7.4) [Abe 2004a]
Localisation in Mus musculus: soluble [Garcia-Lopez 2004]
Source tissue in Mus musculus: brain (pyroglutamate aminopeptidase II is predominantly localized in neuronal cells) [Cruz 1991]; brain (spinal cord) [Court 1987]; adrenal gland (orchidectomy increases activity of pyrrolidone carboxypeptidase type I, testosterone replacement returns it to control levels) [Garcia-Lopez 2004]; hypothalamus (orchidectomy increases activity of pyrrolidone carboxypeptidase type I, high dose of testosterone returns activity to control levels) [Garcia-Lopez 2004]; pituitary gland (no change in pyrrolidone carboxypeptidase type I after orchidectomy, activity increases after administration of testosterone) [Garcia-Lopez 2004]; macrophage [Marinho 2006]; renal cortex [Marinho 2006]
Application in Mus musculus: medicine (profiles of macrophage and renal PAP activities may be considered into the elaboration of new potential strategies for preventing nephrotoxicity during cyclosporin treatment) [Marinho 2006]
Substrates and products in Gallus gallus: bradykinin potentiator + H2O -> pyroglutamate + ? [Tsuru 1982]; L-pyroglutamyl-L-Ala + H2O -> L-pyroglutamate + L-Ala [Tsuru 1982]; litorin + H2O -> pyroglutamate + Gln-Trp-Ala-Val-Gly-His-Phe-Met-NH2 (frog litorin) [Tsuru 1982]; luteinizing-hormone-releasing hormone + H2O -> ? [Tsuru 1982]; the enzyme is inactive towards uperolein and piperidone carbonyl His-Pro-NH2 [Tsuru 1982]; N-(4-methyl-2-oxo-2H-chromen-7-yl)-5-oxo-L-prolinamide + H2O -> 5-oxo-L-proline + 7-amino-4-methylcoumarin [Tsuru 1982]; neurotensin + H2O -> pyroglutamate + Leu-Tyr-Glu-Asn-Lys-Pro-Ag-Arg-Pro-Tyr-Ile-Leu [Tsuru 1982]; physalaemin + H2O -> pyroglutamate + Ala-Asp-Pro-Asn-Lys-Phe-Tyr-Gly-Leu-Met-NH2 [Tsuru 1982]; pyroglutamyl-beta-naphthylamide + H2O -> pyroglutamate + beta-naphthylamine [Tsuru 1982]; pyroglutamyl-D-Ala + H2O -> pyroglutamate + D-Ala (slight activity) [Tsuru 1982]; pyroglutamyl-p-nitroanilide + H2O -> pyroglutamate + p-nitroaniline [Tsuru 1982]
Activators (+) in Gallus gallus: 1,10-phenanthroline (weak activation) [Tsuru 1982]; DFP (weak activation) [Tsuru 1982]; EDTA (weak activation) [Tsuru 1982]; PMSF (weak activation) [Tsuru 1982]
Inhibitors (-) in Gallus gallus: Cd2+ [Tsuru 1982]; Hg2+ [Tsuru 1982]; iodoacetate [Tsuru 1982]; L-trans-epoxysuccinyl-leucylamide-(4-guanido)-butane (i.e. E-64, partial) [Tsuru 1982]; Ni2+ [Tsuru 1982]; PCMB [Tsuru 1982]; peptidic calpain inhibitor (i.e. EP-475, partial) [Tsuru 1982]; pyroglutamyl-D-Ala [Tsuru 1982]; pyroglutamyl-Pro [Tsuru 1982]; Sodium tetrathionate [Tsuru 1982]; Zn2+ [Tsuru 1982]
KM in Gallus gallus: 0.04 mM for pyroglutamate-4-methylcoumarin 7-amide [Tsuru 1982]; 0.7 mM for pyroglutamyl-2-naphthylamide [Tsuru 1982]; 0.73 mM for pyroglutamyl-p-nitroanilide [Tsuru 1982]; 0.89 mM for L-pyroglutamyl-L-Ala [Tsuru 1982]
Specific activity in Gallus gallus: 3.45 µmol/min/mg [Tsuru 1982]
Source tissue in Gallus gallus: liver [Tsuru 1982]
Molecular weight in Gallus gallus: 86000 Da (gel filtration) [Tsuru 1982]
pH optimum in Gallus gallus: 7-8 (hydrolysis of pyroglutamyl-2-naphthylamide or pyroglutamyl-Ala) [Tsuru 1982]
pH stability in Gallus gallus: 7-8 (30°C, 30 min, stable in presence of 5 mM each of EDTA and 2-mercaptoethanol) [Tsuru 1982]; 7-8.2 (stable) [Tsuru 1982]
Thermal stability in Gallus gallus: 50 °C (pH 7.8, 15 min, stable) [Tsuru 1982]
Stability in Gallus gallus: 2-mercaptoethanol and EDTA stabilize [Tsuru 1982]
Storage in Gallus gallus: -20°C, rapid inactivation in presence of EDTA and 2-mercaptoethanol [Tsuru 1982]
Natural substrates and products in Pseudomonas fluorescens: pyroglutamate and iron regulate the expression of the enzyme [Le Saux 1997]
Substrates and products in Pseudomonas fluorescens: Fibrinogen + H2O -> ? (bovine fribrinogen) [Armentrout 1969]; pyroglutamyl-Ala + H2O -> pyroglutamate + Ala [Armentrout 1969, Le Saux 1996]; pyroglutamyl-beta-naphthylamide + H2O -> pyroglutamate + beta-naphthylamine [Le Saux 1996, Gonzales 1994]
Inhibitors (-) in Pseudomonas fluorescens: 2-Pyrrolidone [Armentrout 1969]; 1-ethyl-3-(3-dimethylaminopropyl)-carbodiimide [Gonzales 1994]; diethyl dicarbonate [Gonzales 1994]; iodoacetamide [Gonzales 1994]; NEM [Gonzales 1994]; PCMB [Gonzales 1994]; PMSF [Gonzales 1994]
KM in Pseudomonas fluorescens: 0.05 mM for Pyroglutamyl-beta-naphthylamide (mutant enzyme D89N) [Le Saux 1996]; 0.21 mM for Pyroglutamyl-beta-naphthylamide (wild-type enzyme) [Le Saux 1996]; 0.22 mM for Pyroglutamyl-beta-naphthylamide (mutant enzyme E22Q) [Le Saux 1996]; 0.24 mM for Pyroglutamyl-beta-naphthylamide (mutant enzyme E10Q) [Le Saux 1996]; 0.21 mM for L-pyroglutamyl-beta-naphthylamide [Gonzales 1994]
kcat in Pseudomonas fluorescens: 7.4 s-1 for Pyroglutamyl-beta-naphthylamide (mutant enzyme D89N) [Le Saux 1996]; 28 s-1 for Pyroglutamyl-beta-naphthylamide (mutant enzyme E10Q) [Le Saux 1996]; 31.4 s-1 for Pyroglutamyl-beta-naphthylamide (wild-type enzyme) [Le Saux 1996]; 35.1 s-1 for Pyroglutamyl-beta-naphthylamide (mutant enzyme E22Q) [Le Saux 1996]
Specific activity in Pseudomonas fluorescens: 73.7 µmol/min/mg [Gonzales 1994]
Variants in Pseudomonas fluorescens: C144A (inactive enzyme) [Le Saux 1996]; D89A (no activity) [Le Saux 1996]; D89N (35% of activity of the wild-type enzyme) [Le Saux 1996]; E10Q (enzyme displays catalytic properties and sensitivities to 1-ethyl-3-(3-dimethylaminopropyl)carbodiimide similar to those of wild-type enzyme) [Le Saux 1996]; E22Q (enzyme displays catalytic properties and sensitivities to 1-ethyl-3-(3-dimethylaminopropyl)carbodiimide similar to wild-type enzyme) [Le Saux 1996]; H166S (inactive enzyme) [Le Saux 1996]
Subunits in Pseudomonas fluorescens: dimer (2 * 23000, SDS-PAGE) [Gonzales 1994]; dimer (2 * 22441, calculation from nucleotide sequence) [Gonzales 1994]
Molecular weight in Pseudomonas fluorescens: 22441 Da (2 * 22441, calculation from nucleotide sequence) [Gonzales 1994]; 23000 Da (2 * 23000, SDS-PAGE) [Gonzales 1994]; 41000 Da (gel filtration) [Gonzales 1994]; 41000 Da [Awade 1994]
pH optimum in Pseudomonas fluorescens: 6.5-8.5 [Awade 1994]
Temperature optimum in Pseudomonas fluorescens: 30 °C [Gonzales 1994]
Thermal stability in Pseudomonas fluorescens: 37 °C (1 h, rapid inactivation) [Gonzales 1994]
Stability in Pseudomonas fluorescens: 2-mercaptoethanol and EDTA stabilize [Armentrout 1969]
Storage in Pseudomonas fluorescens: 4°C, -20°C or -70°C, 1 month, 90% loss of activity [Gonzales 1994]
Cloning in Pseudomonas fluorescens: expression in Escherichia coli, wild-type and mutant enzymes [Le Saux 1996]
Substrates and products in Thermococcus litoralis: L-pyroglutamyl-beta-naphthylamide + H2O -> L-pyroglutamate + beta-naphthylamine [Singleton 2001]; ethyl L-pyroglutamate + H2O -> L-pyroglutamate + ethanol [Singleton 2000]; L-pyroglutamyl-beta-naphthylamide + H2O -> L-pyroglutamate + 2-naphthylamine [Singleton 2000]
Activators (+) in Thermococcus litoralis: DTT (enhances activity) [Singleton 2001]
Inhibitors (-) in Thermococcus litoralis: NEM [Singleton 2001]; iodoacetamide [Singleton 2000]; N-ethylmaleimide [Singleton 2000]
Specific activity in Thermococcus litoralis: 3.5 µmol/min/mg (pH 7.5, temperature not specified in the publication) [Singleton 2000]
Subunits in Thermococcus litoralis: tetramer (4 * 24472, denaturing PAGE) [Singleton 2001]; tetramer (4 * 24747, calculated from sequence) [Singleton 2000]
Molecular weight in Thermococcus litoralis: 24472 Da (4 * 24472, denaturing PAGE) [Singleton 2001]; 96000 Da (gel filtration) [Singleton 2001]; 24747 Da (4 * 24747, calculated from sequence) [Singleton 2000]; 80000-108000 Da (gel filtration) [Singleton 2000]
pH optimum in Thermococcus litoralis: 7.5 (assay at) [Singleton 2000]
Temperature optimum in Thermococcus litoralis: 70 °C [Singleton 2001, Singleton 2000]
Temperature range in Thermococcus litoralis: 50-80 °C (50°C: about 50% of maximal activity, 80°C: about 40% of maximal activity) [Singleton 2001]; 50-80 °C (50°C: about 50% of maximal activity) [Singleton 2000]
Thermal stability in Thermococcus litoralis: 70 °C (half-life: 1 h) [Singleton 2001]; 70 °C (half-life: approximately 1 h) [Singleton 2000]
Organic solvents in Thermococcus litoralis: acetonitrile (at 50% (v/v) concentrations more than 50% of the initial activity is retained) [Singleton 2000]; Ethanol (the enzyme retains stability at concentrations up to 90% (v/v)) [Singleton 2000]; isopropanol (at 50% (v/v) concentrations more than 50% of the initial activity is retained) [Singleton 2000]; Methanol (the enzyme retains stability at concentrations up to 75% (v/v)) [Singleton 2000]
Crystal structure in Thermococcus litoralis: crystallized from both ammonium phosphate and ammonium sulfate, structure determined at 1.7 A resolution [Singleton 2001]
Cloning in Thermococcus litoralis: overexpression in Escherichia coli [Singleton 2001]; expressed in Escherichia coli under the control of an inducible tac promoter [Singleton 2000]
Natural substrates and products in Trypanosoma brucei brucei: thyrotrophin-releasing hormone + H2O -> ? (trypanosomal pyroglutamyl aminopeptidase I is responsible for the abnormally rapid degradation of thyrotrophin-releasing hormone in the circulation of infected rats) [Morty 2006]
Substrates and products in Trypanosoma brucei brucei: gonadotropin-releasing hormone + H2O -> ? (hydrolyzed exclusively at the pyroglutamyl-/-Xaa bond) [Morty 2006]; L-pyroglutamyl-7-amido-4-methylcoumarin + H2O -> L-pyroglutamate + 7-amino-4-methylcoumarin [Morty 2006]; L-pyroglutamyl-p-nitroanilide + H2O -> L-pyroglutamate + p-nitroaniline [Morty 2006]; thyrotrophin-releasing hormone + H2O -> ? (hydrolyzed exclusively at the pyroglutamyl-/-Xaa bond) [Morty 2006]
Inhibitors (-) in Trypanosoma brucei brucei: 2-Pyrrolidone [Morty 2006]
Ki in Trypanosoma brucei brucei: 0.062 mM for 2-Pyrrolidone [Morty 2006]
KM in Trypanosoma brucei brucei: 0.018 mM for L-pyroglutamyl-7-amido-4-methylcoumarin (37°C, pH 7.4, native enzyme) [Morty 2006]; 0.028 mM for L-pyroglutamyl-p-nitroanilide (37°C, pH 7.4, native enzyme) [Morty 2006]; 0.028 mM for L-pyroglutamyl-7-amido-4-methylcoumarin (37°C, pH 7.4, recombinant enzyme) [Morty 2006]; 0.032 mM for thyrotrophin-releasing hormone (37°C, pH 7.4, recombinant enzyme) [Morty 2006]; 0.041 mM for thyrotrophin-releasing hormone (37°C, pH 7.4, native enzyme) [Morty 2006]; 0.044 mM for L-pyroglutamyl-p-nitroanilide (37°C, pH 7.4, recombinant enzyme) [Morty 2006]; 0.079 mM for gonadotropin-releasing hormone (37°C, pH 7.4, native enzyme) [Morty 2006]; 0.089 mM for gonadotropin-releasing hormone (37°C, pH 7.4, recombinant enzyme) [Morty 2006]
kcat in Trypanosoma brucei brucei: 9 s-1 for gonadotropin-releasing hormone (37°C, pH 7.4, native enzyme) [Morty 2006]; 12 s-1 for gonadotropin-releasing hormone (37°C, pH 7.4, recombinant enzyme) [Morty 2006]; 20 s-1 for thyrotrophin-releasing hormone (37°C, pH 7.4, native enzyme) [Morty 2006]; 22 s-1 for thyrotrophin-releasing hormone (37°C, pH 7.4, recombinant enzyme) [Morty 2006]; 47 s-1 for L-pyroglutamyl-7-amido-4-methylcoumarin (37°C, pH 7.4, recombinant enzyme) [Morty 2006]; 52 s-1 for L-pyroglutamyl-p-nitroanilide (37°C, pH 7.4, native enzyme) [Morty 2006]; 58 s-1 for L-pyroglutamyl-7-amido-4-methylcoumarin (37°C, pH 7.4, native enzyme) [Morty 2006]; 64 s-1 for L-pyroglutamyl-p-nitroanilide (37°C, pH 7.4, recombinant enzyme) [Morty 2006]
Source tissue in Trypanosoma brucei brucei: trypanosomoid form [Morty 2006]; trypomastigote [Morty 2006]
pH optimum in Trypanosoma brucei brucei: 8 [Morty 2006]
pH range in Trypanosoma brucei brucei: 6-9 (pH 6.0: about 30% of maximal activity, pH 9.0: about 40% of maximal activity) [Morty 2006]
Thermal stability in Trypanosoma brucei brucei: 7.5-8.5 °C (stable) [Morty 2006]
Purification in Trypanosoma brucei brucei: from Trypanosoma brucei-infected rat plasma [Morty 2006]
Substrates and products in Leishmania major: L-pyroglutamyl-beta-naphthylamide + H2O -> L-pyroglutamate + 2-naphtylamine [Schaeffer 2006]; L-pyroglutamyl-p-nitroanilide + H2O -> L-pyroglutamate + p-nitroaniline [Schaeffer 2006]
Activators (+) in Leishmania major: dithiothreitol (at least 10 mM required for full activity) [Schaeffer 2006]; tris(2-carboxyethyl)phosphine (at least 0.5 mM required for full activity) [Schaeffer 2006]
Inhibitors (-) in Leishmania major: 2-Pyrrolidinone (1 mM inhibits by 44%) [Schaeffer 2006]; Cu2+ (1 mM inhibits by 91.3%) [Schaeffer 2006]; iodoacetamide (0.1 mM strongly inhibits by 98.3%) [Schaeffer 2006]; iodoacetic acid (0.1 mM completely inhibits) [Schaeffer 2006]; Ca2+, Mg2+, Na+, Li+, pepstatin A, 1,10-phenanthroline, benzamidine, bestatin and trans-epoxysuccinyl-L-leucylamido-(4-guanidino)butane have no or little inhibitory effect [Schaeffer 2006]; N-ethylmaleimide (0.1 mM strongly inhibits by 98.1%) [Schaeffer 2006]; Ni2+ (1 mM inhibits by 99%, 0.1 mM inhibits by 48%) [Schaeffer 2006]; phenylmethylsulfonyl fluoride (1 mM inhibits by 53.4%) [Schaeffer 2006]; Zn2+ (1 mM inhibits by 80.2%) [Schaeffer 2006]
KM in Leishmania major: 0.0335 mM for L-pyroglutamyl p-nitroanilide [Schaeffer 2006]
Localisation in Leishmania major: cytosol [Schaeffer 2006]
Source tissue in Leishmania major: promastigote [Schaeffer 2006]
Variants in Leishmania major: C210A (no detectable activity) [Schaeffer 2006]; E101Q (ca. 2% activity of the native enzyme) [Schaeffer 2006]; E107Q (ca. 50% activity of the native enzyme) [Schaeffer 2006]; H234S (no detectable activity) [Schaeffer 2006]; PPI-deficient mutants show no detectable phenotype, retain infectivity to macrophages in vitro and in mice [Schaeffer 2006]
Molecular weight in Leishmania major: 30270 Da (sequence analysis) [Schaeffer 2006]; 36000 Da (gel filtration) [Schaeffer 2006]
pH optimum in Leishmania major: optimal activity between 8.8-10.5, activity decreases rapidly below pH 8.0 [Schaeffer 2006]
Cloning in Leishmania major: N-terminal His-tagged native or mutant PPI expressed in Escherichia coli BL21(DE3) [Schaeffer 2006]
Purification in Leishmania major: by Ni-affinity chromatography and gel filtration [Schaeffer 2006]
Application in Leishmania major: medicine (overexpression of active PPI in Leishmania major impairs differentiation from the procyclic promastigote to the infective metacyclic promastigote. PPI does not protect against the natural antimicrobial peptide gomesin) [Schaeffer 2006]
Natural substrates and products in Streptococcus pyogenes: the enzyme appears to play an important role in the activation and inactivation of many N-terminal pyroglutamyl-terminating peptides [Awade 1994]
Substrates and products in Streptococcus pyogenes: pyroglutamyl-beta-naphthylamide + H2O -> pyroglutamate + beta-naphthylamine [Awade 1992a]; pyroglutamyl-p-nitroanilide + H2O -> pyroglutamate + p-nitroaniline [Awade 1992a]
Inhibitors (-) in Streptococcus pyogenes: 2-Pyrrolidone (competitive) [Awade 1992a]; Co2+ [Awade 1992a]; Hg2+ [Awade 1992a]; iodoacetamide [Awade 1992a]; iodoacetate [Awade 1992a]; Zn2+ [Awade 1992a]
KM in Streptococcus pyogenes: 1.79 mM for Pyroglutamyl-beta-naphthylamide [Awade 1992a]; 20 mM for pyroglutamyl-p-nitroanilide [Awade 1992a]
Specific activity in Streptococcus pyogenes: 20.8 µmol/min/mg [Awade 1992a]
Subunits in Streptococcus pyogenes: tetramer (4 * 23500, SDS-PAGE) [Awade 1992a]; x * 23135, calculation from nucleotide sequence [Cleuziat 1992]
Molecular weight in Streptococcus pyogenes: 23500 Da (4 * 23500, SDS-PAGE) [Awade 1992a]; 85000 Da (nondenaturing PAGE) [Awade 1992a]; 85000 Da [Awade 1994]; 23135 Da (x * 23135, calculation from nucleotide sequence) [Cleuziat 1992]
pH optimum in Streptococcus pyogenes: 7 [Awade 1992a, Awade 1994]
Thermal stability in Streptococcus pyogenes: 22 °C (room temperature, 40% loss of activity after 15 days, 57% loss of activity after 1 month) [Awade 1992a]
Stability in Streptococcus pyogenes: freezing and thawing, 67% of the activity is recovered after one cycle, 70% loss of activity after 5 cycles [Awade 1992a]
Storage in Streptococcus pyogenes: 4°C, almost 60% of the initial activity is recovered after 1 month [Awade 1992a]
Cloning in Streptococcus pyogenes: overexpression in Escherichia coli [Awade 1992a, Cleuziat 1992]
Application in Streptococcus pyogenes: analysis (application to N-terminal pyroglutamyl unblocking prior to Edman sequential degradation in peptide and protein sequencing) [Awade 1994]
Inhibitors (-) in Lactococcus cremoris: 1,5-pentanediol [Exterkate 1979]; 2-Hexanol [Exterkate 1979]; acetone [Exterkate 1979]; butyl acetate [Exterkate 1979]; ethanol [Exterkate 1979]; ethyl acetate [Exterkate 1979]; formic acid ethyl ester [Exterkate 1979]; isobutanol [Exterkate 1979]; Isopropanol [Exterkate 1979]; methanol [Exterkate 1979]; methyl acetate [Exterkate 1979]; postive linear correlation between pKi and the carbon chain length for a homologous series of n-alkanols up to C5 [Exterkate 1979]; n-butanol [Exterkate 1979]; n-Heptanol [Exterkate 1979]; n-Hexanol [Exterkate 1979]; n-Pentanol [Exterkate 1979]; n-pentylacetate [Exterkate 1979]; n-Propanol [Exterkate 1979]; n-propylacetate [Exterkate 1979]; tert-butanol [Exterkate 1979]
Localisation in Lactococcus cremoris: membrane [Exterkate 1979]
Substrates and products in Bacillus subtilis: pyroglutamyl-beta-naphthylamide + H2O -> pyroglutamate + beta-naphthylamine [Tsuru 1978, Gonzales 1992]
KM in Bacillus subtilis: 1.04 mM for Pyroglutamyl-beta-naphthylamide [Gonzales 1992]
Specific activity in Bacillus subtilis: 21.2 µmol/min/mg [Gonzales 1992]
Subunits in Bacillus subtilis: tetramer (4 * 25200, SDS-PAGE) [Gonzales 1992]; x * 23777, calculation from nucleotide sequence [Awade 1992b]
Molecular weight in Bacillus subtilis: 25200 Da (4 * 25200, SDS-PAGE) [Gonzales 1992]; 91000 Da (non-denaturing PAGE) [Gonzales 1992]; 23777 Da (x * 23777, calculation from nucleotide sequence) [Awade 1992b]
Thermal stability in Bacillus subtilis: 24 °C (50 mM phosphate buffer, pH 7, 10 mM 2-mercaptoethanol, 28% loss of activity after 1 month) [Gonzales 1992]
Storage in Bacillus subtilis: -20°C, 50 mM phosphate buffer, pH 7, 10 mM 2-mercaptoethanol, 70% loss of activity after 1 month [Gonzales 1992]; 4°C, 50 mM phosphate buffer, pH 7, 10 mM 2-mercaptoethanol, 13% loss of activity after 1 month [Gonzales 1992]
Cloning in Bacillus subtilis: overexpression in Escherichia coli [Gonzales 1992, Awade 1992b]
Application in Bacillus subtilis: analysis (application to N-terminal pyroglutamyl unblocking prior to Edman sequential degradation in peptide and protein sequencing) [Gonzales 1992]

Enzyme: EC 3.4.19.3: pyroglutamyl-peptidase I.
Protein in Cavia porcellus: studied in [O'Connor 1985a, O'Connor 1985b, O'Connor 1984, Browne 1983, Awade 1994]
Protein in Mus musculus: studied in [Cruz 1991, Abe 2004a]; wobbler mouse [Court 1987]; Pgpep1 (Q9ESW8) (recombinant) [Abe 2004b]; Pgpep1 (Q9ESW8) [Garcia-Lopez 2004]; male Swiss strain mice [Marinho 2006]
Names used in Mus musculus: PAP-I [Abe 2004b]; pyroglutamyl aminopeptidase I [Abe 2004b]; pyrrolidone carboxypeptidase type I [Garcia-Lopez 2004]; PAP [Marinho 2006]; pyroglutamyl aminopeptidase [Marinho 2006]
Protein in Gallus gallus: studied in [Tsuru 1982]
Protein in Pseudomonas fluorescens: studied in [Armentrout 1969, Le Saux 1996, Gonzales 1994, Awade 1994, Le Saux 1997]
Protein in Thermococcus litoralis: studied in [Singleton 1999a, Singleton 1999b, Singleton 2001]; pcp (O07883) [Singleton 2000]
Names used in Thermococcus litoralis: pyrrolidone carboxyl peptidase [Singleton 1999b, Singleton 2000]; PCP [Singleton 2001, Singleton 2000]
Protein in Trypanosoma brucei brucei: pgp (Q4U338) [Morty 2006]
Protein in Leishmania major: studied in [Schaeffer 2006]
Names used in Leishmania major: PPI [Schaeffer 2006]; pyroglutamyl aminopeptidase I [Schaeffer 2006]
Protein in Streptococcus pyogenes: studied in [Awade 1992a, Awade 1994, Cleuziat 1992]
Names used in Streptococcus pyogenes: PYRase [Cleuziat 1992]
Protein in Lactococcus cremoris: studied in [Exterkate 1979]
Protein in Bacillus subtilis: strain PCI 219, ML-208 and strain DT-39; strain mito, strain NSI and strain tamarii [Tsuru 1978]; studied in [Gallagher 1998, Gonzales 1992, Awade 1992b]

References:
[O'Connor 1985a] O'Connor, B.; O'Cuinn, G. Purification of and kinetic studies on a narrow specificity synaptosomal membrane pyroglutamate aminopeptidase from guinea-pig brain (1985), Eur. J. Biochem., 150, 47-52.
[O'Connor 1985b] O'Connor, B.; O'Cuinn, G. Some properties of synaptosomal membrane-bound pyroglutamate aminopeptidase from guinea-pig brain (1985), Biochem. Soc. Trans., 3, 485-487.
[O'Connor 1984] O'Connor, B.; O'Cuinn, G. Localization of a narrow-specificity thyroliberin hydrolyzing pyroglutamate aminopeptidase in synaptosomal membranes of guinea-pig brain (1984), Eur. J. Biochem., 144, 271-278.
[Browne 1983] Browne, P.; O'Cuinn, G. An evaluation of the role of a pyroglutamyl peptidase, a post-proline cleaving enzyme and a post-proline dipeptidyl amino peptidase, each purified from the soluble fraction of guinea-pig brain, in the degradation of thyroliberin in vitro (1983), Eur. J. Biochem., 137, 75-87.
[Tsuru 1982] Tsuru, D.; Sakabe, K.; Yoshimoto, T.; Fujiwara, K. Pyroglutamyl peptidase from chicken liver: purification and some properties (1982), J. Pharmacobio-Dyn., 5, 859-868.
[Exterkate 1979] Exterkate, F.A. Reversible inhibition of the membrane-bound pyrrolidonecarboxylpeptidase in Streptococcus cremoris, caused by organic solvents (1979), FEMS Microbiol. Lett., 5, 111-114.
[Tsuru 1978] Tsuru, D.; Fujiwara, K.; Kado, K. Purification and characterization of L-pyrrolidonecarboxylate peptidase from Bacillus amyloliquefaciens (1978), J. Biochem., 84, 467-476.
[Armentrout 1969] Armentrout, R.W.; Doolittle, R.F. Pyrrolidonecarboxylyl peptidase: stabilization and purification (1969), Arch. Biochem. Biophys., 132, 80-90.
[Le Saux 1996] Le Saux, O.; Gonzales, T.; Robert-Baudouy, J. Mutational analysis of the active site of Pseudomonas fluorescens pyrrolidone carboxyl peptidase (1996), J. Bacteriol., 178, 3308-3313.
[Awade 1992a] Awade, A.; Gonzales, T.; Cleuziat, P.; Baudouy, J.R. One step purification and characterization of the pyrrolidone carboxyl peptidase of Streptococcus pyogenes over-expressed in Escherichia coli (1992), FEBS Lett., 308, 70-74.
[Gonzales 1994] Gonzales, T.; Robert-Baudouy, J. Characterization of the pcp gene of Pseudomonas fluorescens and of its product, pyrrolidone carboxyl peptidase (Pcp) (1994), J. Bacteriol., 176, 2569-2576.
[Gallagher 1998] Gallagher, S.P.; O'Connor, B. A study of a highly specific pyroglutamyl aminopeptidase type-II from the membrane fraction of bovine brain (1998), Int. J. Biochem. Cell Biol., 30, 115-133.
[Awade 1994] Awade, A.C.; Cleuziat, P.; Gonzales, T.; Robert-Baudouy, J. Pyrrolidone carboxyl peptidase (Pcp): An enzyme that removes pyroglutamic acid (pGlu) from pGlu peptides and pGlu-proteins (1994), Proteins Struct. Funct. Genet., 20, 34-51.
[Gonzales 1992] Gonzales, T.; Awade, A.; Besson, C.; Robert-Baudouy, I. Purification and characterization of recombinant pyrrolidone carboxyl peptidase of Bacillus subtilis (1992), J. Chromatogr., 584, 101-107.
[Singleton 1999a] Singleton, M.; Isupov, M.; Littlechild, J. Crystallization and preliminary X-ray diffraction studies of pyrrolidone carboxyl peptidase from the hyperthermophilic archaeon Thermococcus litoralis (1999), Acta Crystallogr. Sect. D, 55, 702-703.
[Le Saux 1997] Le Saux, O.; Robert-Baudouy, J. Pyroglutamic acid and iron regulate the expression of the pcp gene in Pseudomonas fluorescens MFO (1997), FEMS Microbiol. Lett., 155, 209-215.
[Cleuziat 1992] Cleuziat, P.; Awade, A.; Robert-Baudouy, J. Molecular characterization of pcp, the structural gene encoding the pyrrolidone carboxyl peptidase from Streptococcus pyogenes (1992), Mol. Microbiol., 6, 2051-2063.
[Awade 1992b] Awade, A.; Cleuziat, P.; Gonzales, T.; Robert-Baudouy, J. Characterization of the pcp gene encoding the pyrrolidone carboxyl peptidase of Bacillus subtilis (1992), FEBS Lett., 305, 67-73.
[Cruz 1991] Cruz, C.; Charli, J.L.; Vargas, M.A.; Joseph-Bravo, P. Neuronal localization of pyroglutamate aminopeptidase II in primary cultures of fetal mouse brain (1991), J. Neurochem., 56, 1594-1601.
[Court 1987] Court, J.A.; McDermott, J.R.; Gibson, A.M.; Marshall, E.; Bloxham, C.A.; Perry, R.H.; Edwardson, J.A. Raised thyrotrophin-releasing hormone, pyroglutamylamino peptidase, and proline endopeptidase are present in the spinal cord of wobber mice but not in human motor neurone disease (1987), J. Neurochem., 49, 1084-1090.
[Singleton 1999b] Singleton, M.; Isupov, M.; Littlechild, J. X-ray structure of pyrrolidone carboxyl peptidase from the hyperthermophilic archaeon Thermococcus litoralis (1999), Structure Fold. Des., 15, 237-244.
[Singleton 2001] Singleton, M.R.; Littlechild, J.A. Pyrrolidone carboxylpeptidase from Thermococcus litoralis (2001), Methods Enzymol., 330, 394-403.
[Morty 2006] Morty, R.E.; Bulau, P.; Pelle, R.; Wilk, S.; Abe, K. Pyroglutamyl peptidase type I from Trypanosoma brucei: a new virulence factor from African trypanosomes that de-blocks regulatory peptides in the plasma of infected hosts (2006), Biochem. J., 394, 635-645.
[Abe 2004a] Abe, K.; Saito, F.; Yamada, M.; Tokui, T. Pyroglutamyl aminopeptidase I, as a drug metabolizing enzyme, recognizes xenobiotic substrates containing L-2-oxothiazolidine-4-carboxylic acid (2004), Biol. Pharm. Bull., 27, 113-116.
[Abe 2004b] Abe, K.; Fukuda, K.; Tokui, T. Marginal involvement of pyroglutamyl aminopeptidase I in metabolism of thyrotropin-releasing hormone in rat brain (2004), Biol. Pharm. Bull., 27, 1197-1201.
[Garcia-Lopez 2004] Garcia-Lopez, M.J.; Martinez-Martos, J.M.; Mayas, M.D.; Carrera, M.P.; Ramirez-Exposito, M.J. Effects of orchidectomy and testosterone replacement on mouse pyrrolidone carboxypeptidase activity in the HPA axis (2004), Horm. Metab. Res., 36, 131-135.
[Marinho 2006] Marinho, C.E.; Olivo, R.d.o.A.; Zambotti-Villela, L.; Ribeiro-de-Andrade, T.N.; Fernandes, C.M.; Silveira, P.F. Renal and macrophage aminopeptidase activities in cyclosporin-treated mice (2006), Int. Immunopharmacol., 6, 415-425.
[Schaeffer 2006] Schaeffer, M.; de Miranda, A.; Mottram, J.C.; Coombs, G.H. Differentiation of Leishmania major is impaired by over-expression of pyroglutamyl peptidase I (2006), Mol. Biochem. Parasitol., 150, 318-329.
[Singleton 2000] Singleton, M.R.; Taylor, S.J.; Parrat, J.S.; Littlechild, J.A. Cloning, expression, and characterization of pyrrolidone carboxyl peptidase from the archaeon Thermococcus litoralis (2000), Extremophiles, 4, 297-303.